GSN: pathway-derived functional interactions
Reactome functional interaction network. Organism: Homo sapiens.

- GSN acts on [activation] ACTA1.
- GSN inhibits (-) [inhibition] CYCS.
- GSN inhibits (-) and is acted on by [activation, inhibition] BAX, BID.
- GSN is acted on by [activation, catalysis] CASP3.
- GSN is acted on by [activation] EGF, EGFR, OTOG, OTOGL, PLCG1, STRC.
- GSN is acted on by [expression control] EP300.
- GSN is functionally linked, without direction, to [same complex, shared input] PIK3CA, PIK3R1.
- GSN is functionally linked, without direction, to [same complex] CASK, CDH23, CIB2, CLIC5, EPB41L1, EPB41L3, EPS8, EPS8L2, ESPN, ESPNL, EZR, FSCN2, GRXCR1, GRXCR2, LHFPL5, MPP1, MSN, MYH9, MYO15A, MYO1C, MYO3A, MYO3B, MYO7A, PCDH15, PJVK, PLS1, RDX, RIPOR2, SPTAN1, SPTBN1, TMC1, TMC2, TMIE, TPRN, TRIOBP, TWF1, TWF2, USH1C, USH1G, WHRN, XIRP2.
- GSN is functionally linked, without direction, to [same reaction] AR.